Mt4 (MGI:MGI:99692)
GO-CAM causal activity model. Organism: Mus musculus.

Annotated activities:
- Mt4 has metal ion binding [direct assay: PMID 15033980]
- Mt4 acts causally upstream of or within intracellular monoatomic cation homeostasis [direct assay: PMID 15033980]
- Mt4 acts causally upstream of or within response to cadmium ion [sequence orthology: PMID 8003488]